hsa-miR-5585-5p
Mus musculus, miRTarBase

Content: experimentally tested microRNA to target interactions; genes are those of the organism named

Weak evidence from HITS-CLIP聽, PMID 24038734 (1):
Map4
